tRNA-binding protein YgjH (ygjH, b3074, UniProt P42589)

Organism: Escherichia coli K-12 MG1655
General function: tRNA binding

Gene Ontology:
Function: tRNA binding